Reaction: N(alpha)-benzyloxycarbonyl-L-leucine urethanehydrolase
KEGG reaction R02552

[Equation]
N(alpha)-Benzyloxycarbonyl-L-leucine + H2O <=> Benzyl alcohol + CO2 + L-Leucine

[Compounds]
- H2O (C00001, H2O)
- CO2 (C00011, CO2)
- L-Leucine (C00123, C6H13NO2)
- Benzyl alcohol (C00556, C7H8O)
- N(alpha)-Benzyloxycarbonyl-L-leucine (C04335, C14H19NO4)

[Substrate-product pairs]
- Benzyl alcohol / N(alpha)-Benzyloxycarbonyl-L-leucine (RC00041)
- L-Leucine / N(alpha)-Benzyloxycarbonyl-L-leucine (RC00745)

[Enzymes]
- Nalpha-benzyloxycarbonylleucine hydrolase (EC 3.5.1.64)
